Pequi extract to decrease ROS production in diabetic human coronary artery endothelial cells (D-HCAECs) subjected to oxidative stress conditions
Pequi (Caryocar brasiliense, Camb) Bark Extract Reduces ROS Production in Diabetic Human Coronary Endothelial Cells. Karla M. S. Braga, et al. Antioxidants (Basel). 2025 Oct;14(10). PMC12562227, F6

Proposed mechanism of pequi extract to decrease ROS production in diabetic human coronary artery endothelial cells (D-HCAECs) subjected to oxidative stress conditions. Oxidative stress, promoted by H2O2, hypoxia, or diabetes, stimulates the Nrf2 pathway, an effect that is enhanced when pequi extract is added to the media. Nrf2 uncouples from the Nrf2-Keap1 complex, translocates to the nucleus, binds to ARE, and promotes the transcription of mRNA for antioxidant enzymes, thereby decreasing ROS levels. Nrf2—nuclear factor (erythroid-derived 2)-like 2; ARE—antioxidant response element; ROS—reactive oxygen species; HO-1—phase II detoxifying enzyme heme-oxygenase-1; SOD—superoxide dismutase; GPx—glutathione peroxidase

Candidate Homo sapiens genes, from OCR of the figure and alias matching: SOD2, SOD1, GPX1
